Relations of Homo sapiens MYL6B in Comparative Toxicogenomics Database, through Pathway Commons
Pathway Commons computed the links between genes from records about chemicals. Many just mean that two genes share a chemical or a treatment in the cited papers.

MYL6B has its state changed by AQP7 [PMID 11972053, 32406909]; AQP9 [PMID 11972053, 19341753, 32406909]; AS3MT [PMID 28537708, 32406909]; CTSL [PMID 23968587, 32406909]; GSTO1 [PMID 16930657, 32406909]; PNP [PMID 12928150, 19248796, 32406909]; SLCO1B1 [PMID 16479312, 32406909].
MYL6B is affected by 1-chloro-2,4-dinitrobenzene; 17beta-hydroxy-17-methylestra-4,9,11-trien-3-one [PMID 17010196]; 5-aza-2'-deoxycytidine [PMID 23300844]; Delta(9)-tetrahydrocannabinol [PMID 18454173]; FR900359 [PMID 37730182]; Lactic Acid [PMID 30851411]; aflatoxin B1 [PMID 27153756]; all-trans-retinoic acid [PMID 33167477]; arsenite(3-) [PMID 32406909]; benzo[a]pyrene [PMID 27901495]; bisphenol A [PMID 30903817, 33376534]; caffeine [PMID 31195006]; cisplatin [PMID 23300844]; copper(II) sulfate [PMID 19549813]; cyclosporin A [PMID 25562108]; dexamethasone [PMID 25047013]; hydralazine [PMID 17183730]; isobutanol [PMID 29432896]; paracetamol [PMID 29067470]; potassium dichromate [PMID 23718831]; progesterone [PMID 21795739]; temozolomide [PMID 31758290]; valproic acid [PMID 17183730].
MYL6B is in a complex with G3BP1.